Pathway figure: Schematic diagram of a generalized signal transduction pathway resulting in activation and nuclear import of a transcription factor and subsequent transcriptional activation
Paper: Location, Location, Location: Altered Transcription Factor Trafficking in Neurodegeneration. Charleen T. Chu, et al. J Neuropathol Exp Neurol. ;66(10):873-883. PMC2220049, F1

Caption: (A) Schematic diagram of a generalized signal transduction pathway resulting in activation and nuclear import of a transcription factor and subsequent transcriptional activation. Under resting conditions (1), the transcription factor is bound to a cytoplasmic anchoring protein. Receptor ligation and/or physiologic redox signals result in phosphorylation of the transcription factor and/or phosphorylation or oxidation of the anchor and release of the transcription factor (2). The exposed nuclear localization signal (NLS) is recognized by importins, which escort the transcription factor into the nucleus (3). Importin β is also involved in retrograde transport of activated signaling proteins along neuritic processes (4). Within the nucleus, RanGTP binds importin β, which promotes disassembly of the import complex (5), freeing the transcription factor to bind DNA and form active transcription regulatory complexes. Transcription may be terminated by nuclear phosphatases and/or proteasomal degradation (6). Nuclear export is mediated by complexes consisting of cargo, an exportin, and RanGTP. Near the cytoplasmic face of the nuclear envelope, Ran GTPase-activating protein (RanGAP) maintains the nuclear-to-cytoplasmic RanGTP gradient by catalyzing GTP hydrolysis (7), promoting disassembly of the export complex. Importins are also recycled to the cytoplasm through a RanGTP-mediated mechanism. (B) Proposed mechanisms through which oxidative stress could impair nuclear transport of transcription factors, depriving the cell of adaptive, prosurvival transcriptional support and eliciting potentially detrimental cytosolic effects. Under conditions of oxidative stress such as those that occur during acute and chronic neurodegenerative insults, adaptive signaling pathways are activated by phosphorylation and/or redox mechanisms. However, post-translational modifications may impair cargo recognition by importins (1). Oxidative cross-linking of proteins, the presence of mutant neurodegenerative disease-associated proteins, and/or oxidative inactivation of phosphatase or proteasomal function could promote protein aggregation, resulting in further sequestration of signaling proteins (2). Sustained cytoplasmic signaling and/or organelle-targeted activation could further contribute to pathogenic mechanisms, such as calpain activation, altered mitochondrial function or autophagic stress from dysregulated autophagy (3). Alternatively, the nuclear pore complex itself could be the target of oxidative damage, with impairment of import and/or leakage of proteins from the nucleus (4). Intranuclear aggregation or other post-translational or oxidative/nitrosative modifications may further interfere with proper transcriptional responses (5), resulting in loss of stabilizing transcription complex-DNA interactions. Dissipation of the RanGTP gradient and/or impairment of importin recycling could also affect nuclear trafficking (6). Finally, lack of transcriptional support and/or oxidative or aggregative damage to axons and dendrites could result in further impairment in transmission of signals needed for maintenance and/or repair of neurites and synaptic structures (7). ROS, reactive oxygen species.
